SynGO synapse annotation of Syt11
GO-CAM causal activity model. Organism: Mus musculus.
Rationale: Fig.4: "Syt11 inhibits endocytosis in neurons" - "we next determined whether the impaired DA transmission was also due to the inhibitory role of Syt11 in endocytosis in dopaminergic neurons...Furthermore, we used live imaging of the synaptophysin-pHluorin reporter, an assay for stimulated synaptic endocytosis/exocytosis (Fig. 4c), to monitor the function of Syt11 in endocytosis and vesicle recycling...we found a reduced paired-pulse ratio of DA release in ipsilateral striatal slices overexpressing Syt11" Fig.5: "Syt11 inhibits vesicle pool replenishment in dopaminergic neurons" - "we found a reduced paired-pulse ratio of DA release in ipsilateral striatal slices overexpressing Syt11". Experimental description: - "The floxed Syt11-null mice were from The Jackson laboratory (strain B6.129-Syt11tm1Sud/J)"

Annotated activities:
1. activity of Syt11 [PMID 29311685]
   part of: regulation of synaptic vesicle endocytosis (occurs in dopaminergic synapse (part of midbrain)) [PMID 29311685]

Gene products: Syt11